GTPBP4
Organism: Homo sapiens
Identifier: Q9BZE4
Protein name: GTP-binding protein 4

Regulation collected from pathway and interaction resources:
1. MYC (Myc proto-oncogene protein) regulates transcription of GTPBP4 [ENCODE-proximal, HTRIdb; PMID 18414489]
2. Binding partners, no direction known: EIF2AK2 [HINT, InnateDB; PMID 21903422, 32707033]; EIF6 [HINT, SPIKE; PMID 17353931, 32669547, 37410842, 37491604, 17145710]; LYAR [HINT, IntAct, SPIKE; PMID 17353931, 33961781]; NF2 [IntAct, Lit-BM-17, SPIKE; PMID 17210637]; OAS3 [HINT, InnateDB; PMID 21903422, 30833792]

Intercellular roles and location: intracellular